Pathway figure: Bakuchiol and Ethyl (Linoleate/Oleate) Synergistically Modulate Endocannabinoid Tone in Keratinocytes and Repress Inflammatory Pathway mRNAs
Paper: Bakuchiol and Ethyl (Linoleate/Oleate) Synergistically Modulate Endocannabinoid Tone in Keratinocytes and Repress Inflammatory Pathway mRNAs. William R. Swindell, et al. JID Innov. 2023 May;3(3):100178. PMC10041561, F17
Automatic matches of the figure's words to Homo sapiens gene names (unchecked): ELN, FABP5, FAAH, TRPV1, TLR3, IRF3, TNF, MX1, MX2, OAS1

Caption: BAK + ELN hypothesized mechanisms of action. BAK + ELN inhibits FABP5 and FAAH, resulting in an increased abundance of eCB ligands (AEA, 2-AG, OEA, PEA). Ligands interact with receptors (CB1, CB2, TRPV1) with downstream anti-inflammatory effects. Such effects are mediated by decreased TLR3 expression with inhibition of transcription factors (e.g., NF-κB, IRF3, ISGF3). Loss of NF-κB activity blocks the activation of COX-2 by TNF, whereas loss of IRF3 and ISGF3 DNA binding decreases type I IFN gene expression, leading to decreased inflammatory cell activation. Loss of FABP5 and FAAH activity favors a proliferative KC phenotype, mediated by decreased abundance of linoleic acid 13(S)-HODE. The risk of skin barrier compromise is countered by conversion of ELN to linoleic acid and loss of cortisol production. The figure was created using BioRender. 13(S)-HODE, 13(S)-hydroxyoctadecadienoic acid; 2-AG, 2-arachidonoyl glycerol; AEA, anandamide; BAK, bakuchiol; CB1, cannabidiol type 1; CB2, cannabidiol type 2; eCB, endocannabinoid; ELN, ethyl (linoleate/oleate); FAAH, fatty acid amide hydrolase; IRF3, IFN regulatory factor 3; OEA, oleoylethanolamide; PEA, palmitoylethanolamide; TLR3, toll-like receptor 3.
